One subsystem of iUMNK88_1353, a genome-scale metabolic model of Escherichia coli UMNK88: 4 reactions and 2 genes.

1. E. coli biomass objective function (iJO1366) - WT - with 53.95 GAM estimate
   0.000223 10-Formyltetrahydrofolate [cytosol] + 0.000223 2-Demethylmenaquinol 8 [cytosol] + 2.5e-05 [2Fe-2S] iron-sulfur cluster [cytosol] + 0.000248 [4Fe-4S] iron-sulfur cluster [cytosol] + 0.000223 5-Methyltetrahydrofolate [cytosol] + 0.000279 Acetyl-CoA [cytosol] + 0.000223 Adenosylcobalamin [cytosol] + 0.499149 L-Alanine [cytosol] + 0.000223 S-Adenosyl-L-methionine [cytosol] + 0.28742 L-Arginine [cytosol] + 0.234232 L-Asparagine [cytosol] + 0.234232 L-Aspartate [cytosol] + 54.12 ATP [cytosol] + 0.000116 Bis-molybdopterin guanine dinucleotide [cytosol] + 2e-06 Biotin [cytosol] + 0.004952 Calcium [cytosol] + 0.000223 Chorismate [cytosol] + 0.004952 Chloride [cytosol] + 0.002944 Cardiolipin (tetrahexadecanoyl, n-C16:0) [periplasm] + 0.00229 Cardiolipin (tetrahexadec-9-enoyl, n-C16:1) [periplasm] + 0.00118 Cardiolipin (tetraoctadec-11-enoyl, n-C18:1) [periplasm] + 0.000168 CoA [cytosol] + 2.4e-05 Co2+ [cytosol] + 0.008151 Core oligosaccharide lipid A [extracellular space] + 0.129799 CTP [cytosol] + 0.000674 Copper [cytosol] + 0.088988 L-Cysteine [cytosol] + 0.024805 DATP [cytosol] + 0.025612 DCTP [cytosol] + 0.025612 DGTP [cytosol] + 0.024805 DTTP [cytosol] + 0.000223 Enterochelin [cytosol] + 0.000223 FAD [cytosol] + 0.006388 Fe2+ [cytosol] + 0.007428 Iron (Fe3+) [cytosol] + 0.255712 L-Glutamine [cytosol] + 0.255712 L-Glutamate [cytosol] + 0.595297 Glycine [cytosol] + 0.154187 Glycogen [cytosol] + 0.000223 Reduced glutathione [cytosol] + 0.209121 GTP [cytosol] + 48.7529 H2O [cytosol] + 0.000223 Heme O [cytosol] + 0.092056 L-Histidine [cytosol] + 0.282306 L-Isoleucine [cytosol] + 0.18569 Potassium [cytosol] + 0.437778 L-Leucine [cytosol] + 3e-06 Lipoate (protein bound) [cytosol] + 0.333448 L-Lysine [cytosol] + 3.1e-05 Malonyl CoA [cytosol] + 0.149336 L-Methionine [cytosol] + 0.008253 Magnesium [cytosol] + 0.000223 5,10-Methylenetetrahydrofolate [cytosol] + 0.000658 Manganese [cytosol] + 7e-06 Molybdate [cytosol] + 7e-06 Molybdopterin cytosine dinucleotide [cytosol] + 7e-06 Molybdopterin guanine dinucleotide [cytosol] + 0.000223 Menaquinol 8 [cytosol] + 0.001345 Two linked disacharide tripeptide murein units (uncrosslinked, middle of chain) [periplasm] + 0.000605 Two disacharide linked murein units, tripeptide crosslinked tetrapeptide (A2pm->D-ala) (middle of chain) [periplasm] + 0.005381 Two linked disacharide tetrapeptide murein units (uncrosslinked, middle of chain) [periplasm] + 0.005448 Two disacharide linked murein units, tetrapeptide corsslinked tetrapeptide (A2pm->D-ala) (middle of chain) [periplasm] + 0.000673 Three disacharide linked murein units (tetrapeptide crosslinked tetrapeptide (A2pm->D-ala) & tetrapeptide corsslinked tetrapeptide (A2pm->D-ala)) (middle of chain) [periplasm] + 0.001787 NAD+ [cytosol] + 4.5e-05 NADH [cytosol] + 0.000112 NADP+ [cytosol] + 0.000335 NADPH [cytosol] + 0.012379 Ammonium [cytosol] + 0.000307 Nickel [cytosol] + 0.012366 Phosphatidylethanolamine (dihexadecanoyl, n-C16:0) [cytosol] + 0.031798 Phosphatidylethanolamine (dihexadecanoyl, n-C16:0) [periplasm] + 0.009618 Phosphatidylethanolamine (dihexadec-9enoyl, n-C16:1) [cytosol] + 0.024732 Phosphatidylethanolamine (dihexadec-9enoyl, n-C16:1) [periplasm] + 0.004957 Phosphatidylethanolamine (dioctadec-11-enoyl, n-C18:1) [cytosol] + 0.012747 Phosphatidylethanolamine (dioctadec-11-enoyl, n-C18:1) [periplasm] + 0.005707 Phosphatidylglycerol (dihexadecanoyl, n-C16:0) [cytosol] + 0.004892 Phosphatidylglycerol (dihexadecanoyl, n-C16:0) [periplasm] + 0.004439 Phosphatidylglycerol (dihexadec-9-enoyl, n-C16:1) [cytosol] + 0.003805 Phosphatidylglycerol (dihexadec-9-enoyl, n-C16:1) [periplasm] + 0.002288 Phosphatidylglycerol (dioctadec-11-enoyl, n-C18:1) [cytosol] + 0.001961 Phosphatidylglycerol (dioctadec-11-enoyl, n-C18:1) [periplasm] + 0.180021 L-Phenylalanine [cytosol] + 0.000223 Protoheme [cytosol] + 0.214798 L-Proline [cytosol] + 0.03327 Putrescine [cytosol] + 0.000223 Pyridoxal 5'-phosphate [cytosol] + 0.000223 Ubiquinol-8 [cytosol] + 0.000223 Riboflavin [cytosol] + 0.209684 L-Serine [cytosol] + 0.000223 Siroheme [cytosol] + 0.004126 Sulfate [cytosol] + 0.006744 Spermidine [cytosol] + 9.8e-05 Succinyl-CoA [cytosol] + 0.000223 5,6,7,8-Tetrahydrofolate [cytosol] + 0.000223 Thiamine diphosphate [cytosol] + 0.246506 L-Threonine [cytosol] + 0.055234 L-Tryptophan [cytosol] + 0.133993 L-Tyrosine [cytosol] + 5.5e-05 Undecaprenyl diphosphate [cytosol] + 0.140101 UTP [cytosol] + 0.411184 L-Valine [cytosol] + 0.000324 Zinc [cytosol] → 53.95 ADP [cytosol] + 53.95 H+ [cytosol] + 53.9459 Phosphate [cytosol] + 0.749831 Diphosphate [cytosol]

2. E. coli biomass objective function (iJO1366) - core - with 53.95 GAM estimate
   0.000223 10-Formyltetrahydrofolate [cytosol] + 2.6e-05 [2Fe-2S] iron-sulfur cluster [cytosol] + 0.000223 2-Octaprenyl-6-hydroxyphenol [cytosol] + 0.00026 [4Fe-4S] iron-sulfur cluster [cytosol] + 0.513689 L-Alanine [cytosol] + 0.000223 S-Adenosyl-L-methionine [cytosol] + 0.295792 L-Arginine [cytosol] + 0.241055 L-Asparagine [cytosol] + 0.241055 L-Aspartate [cytosol] + 54.1248 ATP [cytosol] + 0.000122 Bis-molybdopterin guanine dinucleotide [cytosol] + 2e-06 Biotin [cytosol] + 0.005205 Calcium [cytosol] + 0.005205 Chloride [cytosol] + 0.000576 CoA [cytosol] + 2.5e-05 Co2+ [cytosol] + 0.133508 CTP [cytosol] + 0.000709 Copper [cytosol] + 0.09158 L-Cysteine [cytosol] + 0.026166 DATP [cytosol] + 0.027017 DCTP [cytosol] + 0.027017 DGTP [cytosol] + 0.026166 DTTP [cytosol] + 0.000223 FAD [cytosol] + 0.006715 Fe2+ [cytosol] + 0.007808 Iron (Fe3+) [cytosol] + 0.26316 L-Glutamine [cytosol] + 0.26316 L-Glutamate [cytosol] + 0.612638 Glycine [cytosol] + 0.215096 GTP [cytosol] + 48.6015 H2O [cytosol] + 0.094738 L-Histidine [cytosol] + 0.290529 L-Isoleucine [cytosol] + 0.195193 Potassium [cytosol] + 0.019456 KDO(2)-lipid IV(A) [extracellular space] + 0.450531 L-Leucine [cytosol] + 0.343161 L-Lysine [cytosol] + 0.153686 L-Methionine [cytosol] + 0.008675 Magnesium [cytosol] + 0.000223 5,10-Methylenetetrahydrofolate [cytosol] + 0.000691 Manganese [cytosol] + 7e-06 Molybdate [cytosol] + 0.013894 Two disacharide linked murein units, pentapeptide crosslinked tetrapeptide (A2pm->D-ala) (middle of chain) [periplasm] + 0.001831 NAD+ [cytosol] + 0.000447 NADP+ [cytosol] + 0.013013 Ammonium [cytosol] + 0.000323 Nickel [cytosol] + 0.017868 Phosphatidylethanolamine (dihexadecanoyl, n-C16:0) [cytosol] + 0.045946 Phosphatidylethanolamine (dihexadecanoyl, n-C16:0) [periplasm] + 0.054154 Phosphatidylethanolamine (dihexadec-9enoyl, n-C16:1) [cytosol] + 0.02106 Phosphatidylethanolamine (dihexadec-9enoyl, n-C16:1) [periplasm] + 0.185265 L-Phenylalanine [cytosol] + 0.000223 Protoheme [cytosol] + 0.221055 L-Proline [cytosol] + 0.000223 Pyridoxal 5'-phosphate [cytosol] + 0.000223 Riboflavin [cytosol] + 0.215792 L-Serine [cytosol] + 0.000223 Siroheme [cytosol] + 0.004338 Sulfate [cytosol] + 0.000223 5,6,7,8-Tetrahydrofolate [cytosol] + 0.000223 Thiamine diphosphate [cytosol] + 0.253687 L-Threonine [cytosol] + 0.056843 L-Tryptophan [cytosol] + 0.137896 L-Tyrosine [cytosol] + 5.5e-05 Undecaprenyl diphosphate [cytosol] + 0.144104 UTP [cytosol] + 0.423162 L-Valine [cytosol] + 0.000341 Zinc [cytosol] → 53.95 ADP [cytosol] + 53.95 H+ [cytosol] + 53.9457 Phosphate [cytosol] + 0.773903 Diphosphate [cytosol]

3. ATP maintenance requirement, EC 3.6.1.5, 3.6.3.34, 3.6.3.20, 3.6.3.53, 3.6.3.8, 3.6.3.32, 3.6.4.12, 3.6.3.48, 3.6.3.40, 3.6.3.9, 3.6.3.23, 3.6.3.22, 3.6.3.54, 3.6.3.1, 3.6.1.8, 3.6.3.29, 3.6.3.17, 3.6.3.50, 3.6.3.39, 3.6.3.19, 3.6.3.4, 3.6.3.35, 3.6.3.16, 3.6.4.4, 3.6.3.37, 3.6.4.8, 3.6.3.31, 3.6.3.6, 3.6.4.5, 3.6.3.52, 3.6.3.2, 3.6.3.14, 3.6.3.51, 3.6.3.25, 3.6.3.38, 3.6.3.33, 3.6.3.43, 3.6.4.10, 3.6.4.13, 3.6.3.3, 3.6.3.10, 3.6.3.24, 3.6.3.44, 3.6.3.15, 3.6.3.5, 3.6.1.3, 3.6.1.15, 3.6.4.2, 3.6.4.3, 3.6.3.42, 3.6.3.11, 3.6.3.28, 3.6.3.30, 3.6.4.1, 3.6.4.11, 3.6.3.47, 3.6.4.6, 3.6.3.36, 3.6.3.21, 3.6.3.12, 3.6.3.18, 3.6.3.26, 3.6.3.27, 3.6.3.7, 3.6.4.9, 3.6.4.7, 3.6.3.46, 3.6.3.41, 3.6.3.49
   ATP + H2O → ADP + H+ + Phosphate  (cytosol)

4. Nucleoside-triphosphatase (ATP), EC 3.6.1.5, 3.6.3.34, 3.6.3.20, 3.6.3.53, 3.6.3.8, 3.6.3.32, 3.6.4.12, 3.6.3.48, 3.6.3.40, 3.6.3.9, 3.6.3.23, 3.6.3.22, 3.6.3.54, 3.6.3.1, 3.6.1.8, 3.6.3.29, 3.6.3.17, 3.6.3.50, 3.6.3.39, 3.6.3.19, 3.6.3.4, 3.6.3.35, 3.6.3.16, 3.6.4.4, 3.6.3.37, 3.6.4.8, 3.6.3.31, 3.6.3.6, 3.6.4.5, 3.6.3.52, 3.6.3.2, 3.6.3.14, 3.6.3.51, 3.6.3.25, 3.6.3.38, 3.6.3.33, 3.6.3.43, 3.6.4.10, 3.6.4.13, 3.6.3.3, 3.6.3.10, 3.6.3.24, 3.6.3.44, 3.6.3.15, 3.6.3.5, 3.6.1.3, 3.6.1.15, 3.6.4.2, 3.6.4.3, 3.6.3.42, 3.6.3.11, 3.6.3.28, 3.6.3.30, 3.6.4.1, 3.6.4.11, 3.6.3.47, 3.6.4.6, 3.6.3.36, 3.6.3.21, 3.6.3.12, 3.6.3.18, 3.6.3.26, 3.6.3.27, 3.6.3.7, 3.6.4.9, 3.6.4.7, 3.6.3.46, 3.6.3.41, 3.6.3.49
   ATP + H2O → ADP + H+ + Phosphate  (cytosol)
   Genes: UMNK88_687 or rsgA

Genes: UMNK88_687, rsgA

Subsystem: Biomass and maintenance functions